# phenol phosphorylase subunit delta gamma
KEGG ortholog K25938
Symbol: ppsC
EC: 2.7.1.238

Reactions catalysed
* Phenol + ATP + H2O <=> Phenolic phosphate + AMP + Orthophosphate (R05625)

Pathways
* Aminobenzoate degradation (map00627)
* Microbial metabolism in diverse environments (map01120)

Functional classification
* Enzymes > 2. Transferases > 2.7  Transferring phosphorus-containing groups > 2.7.1  Phosphotransferases with an alcohol group as acceptor > 2.7.1.238  phenol phosphorylase

Cross-references
* COG: COG0517

References
* Schmeling S et al. Phenylphosphate synthase: a new phosphotransferase catalyzing the first step in anaerobic phenol metabolism in Thauera aromatica. J Bacteriol 186:8044-57 (2004) doi:10.1128/JB.186.23.8044-8057.2004
* Narmandakh A et al. Phosphorylation of phenol by phenylphosphate synthase: role of histidine phosphate in catalysis. J Bacteriol 188:7815-22 (2006) doi:10.1128/JB.00785-06
